trans-methoxy-1-trehalose-monomyclolate-phosphate (cpd16991) in ModelSEED biochemistry

formula C99H192O17P, charge -1, mass 1683.0

Formed in:
- H+ + Trehalose 6-phosphate + trans-cyclopropane-methoxy-meroacid-1-mycolate-ppm <=> Polyprenyl-mannose + trans-methoxy-1-trehalose-monomyclolate-phosphate (rxn13556)
Consumed in:
- H2O + trans-methoxy-1-trehalose-monomyclolate-phosphate <=> Phosphate + H+ + trans-methoxy-1-trehalose-monomyclolate (rxn13551)